EC 1.14.13.158: amorpha-4,11-diene 12-monooxygenase (BRENDA)
Class: Oxidoreductases > Acting on paired donors, with incorporation or reduction of molecular oxygen > With NADH or NADPH as one donor, and incorporation of one atom of oxygen into the other donor
transferred to EC 1.14.14.114
Synonyms: amorpha-4,11-diene C-12 oxidase, amorpha-4,11-diene monooxygenase, CYP71AV1